Kinetic measurements of one enzymatic reaction
Arabidopsis thaliana: anthranilate synthase (EC 4.1.3.27).
  - forward direction; rate law Michaelis-Menten; pH 8, 30 °C; concentration(L-Glutamine) 0.02 M, concentration(Chorismate) 0 to 5e-05 M, Km(Chorismate) 2.1e-05 M, concentration(unknown compound) 0.12 mg/ml, Vmax 1.233e-06 mol s^-1 g^-1
Arabidopsis thaliana: anthranilate synthase (EC 4.1.3.27), ASA1 (P32068), ASB1 (Q42565). Source: The Arabidopsis thaliana trp5 mutant has a feedback-resistant anthranilate synthase and elevated soluble tryptophan (PMID 8587994).
  - forward direction; tissue leaf; inhibited by L-Tryptophan; rate law Inhibition; pH 8, 30 °C; concentration(L-Tryptophan) 0 to 0.0001 M, concentration(unknown compound) 0.12 mg/ml, Ki(L-Tryptophan) 3e-06 M, concentration(Chorismate) 5e-05 M, concentration(L-Glutamine) 0.02 M
  - forward direction; tissue leaf; inhibited by L-Tryptophan
Catharanthus roseus: anthranilate synthase (EC 4.1.3.27), asa (Q9AW95). Source: Purification and characterization of anthranilate synthase from Catharanthus roseus (PMID 8444181).
  - forward direction; cofactor Mg2+; rate law Michaelis-Menten; pH 7.5, 30 °C; concentration(Mg2+) 0.01 M, concentration(L-Glutamine) 0.02 M, Km(Chorismate) 6.7e-05 ± 3e-06 M, concentration(Chorismate) 0 to 0.0002 M
  - forward direction; cofactor Mg2+; rate law Michaelis-Menten; pH 7.5, 30 °C; concentration(L-Glutamine) 0 to 0.02 M, concentration(Chorismate) 0.001 M, concentration(Mg2+) 0.01 M, Km(L-Glutamine) 0.00037 ± 5e-05 M
  - forward direction; cofactor Mg2+; rate law Michaelis-Menten; pH 7.5, 30 °C; concentration(L-Glutamine) 0.02 M, concentration(Chorismate) 0.001 M, concentration(Mg2+) 0 to 0.01 M, Km(Mg2+) 0.00026 ± 3e-05 M
  - forward direction; inhibited by L-Tryptophan; cofactor Mg2+; rate law Hill Cooperativity; pH 7.5, 30 °C; concentration(Mg2+) 0.01 M, concentration(L-Glutamine) 0.02 M, Hill coefficient(Chorismate) 2, concentration(Chorismate) 0 to 0.0002 M, concentration(L-Tryptophan) 1e-05 M
  - forward direction; inhibited by L-Tryptophan; cofactor Mg2+; rate law Mixed noncompetitive inhibition; pH 7.5, 30 °C; Ki(L-Tryptophan) 3.2e-06 ± 5e-07 M, concentration(L-Glutamine) 0.02 M, concentration(Chorismate) 0 to 0.0002 M, concentration(Mg2+) 0.01 M, concentration(L-Tryptophan) 0 to 2e-05 M
  - forward direction; inhibited by L-Tryptophan; cofactor Mg2+; rate law Uncompetitive inhibition; pH 7.5, 30 °C; Ki(L-Tryptophan) 4.7e-06 ± 7e-07 M, concentration(L-Tryptophan) 0 to 2e-05 M, concentration(L-Glutamine) 0.02 M, concentration(Mg2+) 0.01 M, concentration(Chorismate) 0 to 0.0002 M
  - forward direction; inhibited by L-Tryptophan; cofactor Mg2+; rate law Competitive inhibition; pH 7.5, 30 °C; concentration(Mg2+) 0.01 M, concentration(L-Glutamine) 0.02 M, concentration(L-Tryptophan) 0 to 2e-05 M, concentration(Chorismate) 0 to 0.0002 M, Ki(L-Tryptophan) 2.6e-06 ± 2e-07 M
Escherichia coli: anthranilate synthase (EC 4.1.3.27), trpE (P00895), trpGD (P00904).
  - forward direction; recombinant; pH 7, 25 °C; concentration(Chorismate) 9e-05 to 0.00011 M, concentration(L-Glutamine) 0.02 M, kcat 3.7 ± 0.1 s^-1, kcat/Km(Chorismate) 3.9e+05 M^-1 s^-1, Km(Chorismate) 1e-05 ± 2.8e-06 M, concentration(unknown compound) 1e-07 M, concentration(unknown compound) 3e-07 M
Escherichia coli: anthranilate synthase (EC 4.1.3.27), trpE (P00895), trpGD (P00904). Source: Anthranilate synthetase. Partial purification and some kinetic studies on the enzyme from Escherichia coli (PMID 5333199).
  - forward direction; cofactor Mg2+; rate law Michaelis-Menten; pH 7.5, 37 °C; concentration(Chorismate) 2e-06 to 1e-05 M, concentration(Mg2+) 0.002 M, Km(Chorismate) 1.2e-06 M, concentration(L-Glutamate) 0.0001 to 0.0005 M
  - forward direction; cofactor Mg2+; rate law Michaelis-Menten; pH 7.5, 37 °C; concentration(Mg2+) 0.002 M, concentration(L-Glutamine) 0.0001 to 0.0005 M, Km(L-Glutamine) 0.00036 M, concentration(Chorismate) 2e-06 to 1e-05 M
  - forward direction; inhibited by Iodoacetic acid; cofactor Mg2+; concentration(Mg2+) 0.002 M, concentration(L-Glutamine) 0.005 M, IC50(Iodoacetic acid) 0.01 M, concentration(Chorismate) 0.0001 M
Pseudomonas putida: anthranilate synthase (EC 4.1.3.27), trpE (P20579), pabA (Q88QR8).
  - forward direction; recombinant; pH 7, 25 °C; concentration(unknown compound) 1e-07 M, concentration(unknown compound) 3e-07 M, kcat 3.4 ± 0.3 s^-1, Km(Chorismate) 6.3e-06 ± 1.5e-06 M, concentration(L-Glutamine) 0.02 M, concentration(Chorismate) 9e-05 to 0.00011 M, kcat/Km(Chorismate) 5.4e+05 M^-1 s^-1
Saccharomyces cerevisiae: anthranilate synthase (EC 4.1.3.27), TRP2 (P00899), TRP3 (P00937), TRP2 (P00899). Source: Purification and characterization of the indole-3-glycerolphosphate synthase/anthranilate synthase complex of Saccharomyces cerevisiae (PMID 3881257).
  - forward direction; cofactor Mg2+; rate law Michaelis-Menten; recombinant; pH 8.2, 30 °C; concentration(Mg2+) 0.01 M, concentration(Chorismate) 0.0002 M, Km(L-Glutamine) 0.00074 M, concentration(L-Glutamine) 0 to 0.005 M
  - forward direction; inhibited by Tryptophan; cofactor Mg2+
  - forward direction; cofactor Mg2+; rate law Michaelis-Menten; recombinant; pH 8.2, 30 °C; concentration(L-Glutamine) 0.005 M, concentration(Mg2+) 0.01 M, concentration(Chorismate) 0 to 0.0002 M, Km(Chorismate) 1.7e-05 M
  - forward direction; cofactor Mg2+; rate law Michaelis-Menten; recombinant; pH 8.2, 30 °C; concentration(Mg2+) 0 to 0.01 M, concentration(L-Glutamine) 0.005 M, Km(Mg2+) 0.00057 M, concentration(Chorismate) 0.0002 M
Salmonella typhimurium: anthranilate synthase (EC 4.1.3.27), trpE (P00898), trpGD (P00905).
  - forward direction; recombinant; pH 7, 25 °C; concentration(Chorismate) 9e-05 to 0.00011 M, concentration(L-Glutamine) 0.02 M, concentration(unknown compound) 3e-07 M, concentration(unknown compound) 1e-07 M, kcat 3.7 ± 0.3 s^-1, kcat/Km(Chorismate) 3.5e+05 M^-1 s^-1, Km(Chorismate) 1.13e-05 ± 2.9e-06 M

Reaction: L-Glutamine + Chorismate <-> Pyruvate + L-Glutamate + Anthranilate (SABIO-RK)